MSS18 (SGD:S000006338)
Organism: Saccharomyces cerevisiae S288C
Type: Gene Ontology causal activity model

Annotated activities:
- MSS18 acts in Group I intron splicing [PMID 2842150]
- MSS18 has no recorded molecular function [GO_REF:0000015]
- MSS18 acts in mitochondrial mRNA processing [PMID 21257754]
Other statements:
- MSS18 (located in mitochondrion) [PMID 14576278]